A lipid-related gene of Rattus norvegicus (LIPID MAPS Proteome Database).

Summary: The protein encoded by this gene is a member of the NR1 subfamily of nuclear hormone receptors. It is a DNA-binding protein that can bind as a monomer or as a homodimer to hormone response elements upstream of several genes to enhance the expression of those genes. The encoded protein has been shown to interact with NM23-2, a nucleoside diphosphate kinase involved in organogenesis and differentiation, and to help regulate the expression of some genes involved in circadian rhythm. [provided by RefSeq, Feb 2014]
Function: Isoform 1: Critical for hindlimb motor control and for the differentiation of amacrine and horizontal cells in the retina. Regulates the expression of PTF1A synergistically with FOXN4 (By similarity). {ECO:0000250}.
Function: Nuclear receptor that binds DNA as a monomer to ROR response elements (RORE) containing a single core motif half-site 5'-AGGTCA-3' preceded by a short A-T-rich sequence. Considered to have intrinsic transcriptional activity, have some natural ligands such as all-trans retinoic acid (ATRA) and other retinoids which act as inverse agonists repressing the transcriptional activity. Required for normal postnatal development of rod and cone photoreceptor cells. Modulates rod photoreceptors differentiation at least by inducing the transcription factor NRL-mediated pathway. In cone photoreceptor cells, regulates transcription of OPN1SW. Involved in the regulation of the period length and stability of the circadian rhythm. May control cytoarchitectural patterning of neocortical neurons during development. May act in a dose-dependent manner to regulate barrel formation upon innervation of layer IV neurons by thalamocortical axons. May play a role in the suppression of osteoblastic differentiation through the inhibition of RUNX2 transcriptional activity. {ECO:0000269 PubMed:12958591, ECO:0000269 PubMed:8816759}.
Induction: Isoform 2 oscillates diurnally in eye and pineal gland, with highest levels shortly after midnight. {ECO:0000269 PubMed:9729429}.
Similarity: Belongs to the nuclear hormone receptor family. NR1 subfamily. {ECO:0000305}.
Similarity: Contains 1 nuclear receptor DNA-binding domain. {ECO:0000255 PROSITE-ProRule:PRU00407}.
Subcellular Location: Nucleus {ECO:0000255 PROSITE- ProRule:PRU00407}.
Subunit: Monomer. Interacts with CRX. {ECO:0000269 PubMed:11689423, ECO:0000269 PubMed:12958591, ECO:0000269 PubMed:8816759}.
Tissue Specificity: Isoform 2 expressed with circadian rhythm in eye and pineal gland. Isoform 1 expressed in retina cortex, thalamus, and hypothalamus. {ECO:0000269 PubMed:9670004, ECO:0000269 PubMed:9729429}.
KEGG pathways: Circadian rhythm
Reactome pathways: Gene Expression; Generic Transcription Pathway; Nuclear Receptor transcription pathway
GO function: ligand-activated sequence-specific DNA binding RNA polymerase II transcription factor activity (IEA); melatonin receptor activity (IDA); sequence-specific DNA binding (IEA); sequence-specific DNA binding transcription factor activity (IDA); steroid hormone receptor activity (IEA); zinc ion binding (IEA)
GO process: amacrine cell differentiation (ISS); brain development (IEP); cellular response to retinoic acid (IDA); circadian rhythm (IEP); eye photoreceptor cell development (ISS); G-protein coupled receptor signaling pathway (IDA); negative regulation of osteoblast differentiation (ISS); negative regulation of transcription, DNA-templated (IDA); positive regulation of transcription, DNA-templated (IDA); regulation of circadian rhythm (ISS); response to hormone (IEP); retina development in camera-type eye (ISS); retinal cone cell development (ISS); retinal rod cell development (ISS); visual perception (IEA)
GO component: nucleus (ISS)
Domains: Nuclear hormone receptor, ligand-binding; Nuclear hormone receptor, ligand-binding, core; ROR_rcpt; Steroid hormone receptor; Zinc finger, NHR/GATA-type; Zinc finger, nuclear hormone receptor-type

The entry described above is Rorb, RAR-related orphan receptor B (Rattus norvegicus).